MNXR172636: type 2 galactoside alpha-(1,2)-fucosyltransferase

Reaction: alpha-L-Fucosyl-(1->2)-lactosylceramide + GDP = GDP-L-fucose + beta-D-Galactosyl-1,4-beta-D-glucosylceramide
Not balanced or not checked.
Compounds:
- alpha-L-Fucosyl-(1->2)-lactosylceramide (MNXM1100064; sabiorkM:30704)
- GDP (MNXM1103285; chebi:58189), C10H12N5O11P2, charge -3, SMILES NC1=NC2=C(N=CN2[C@@H]2O[C@H](COP(=O)([O-])OP(=O)([O-])[O-])[C@@H](O)[C@H]2O)C(=O)N1
- GDP-L-fucose (MNXM1364175; chebi:17009), C16H25N5O15P2, charge 0, SMILES C[C@@H]1OC(OP(=O)(O)OP(=O)(O)OC[C@H]2O[C@@H](N3C=NC4=C3N=C(N)NC4=O)[C@H](O)[C@@H]2O)[C@@H](O)[C@H](O)[C@@H]1O
- beta-D-Galactosyl-1,4-beta-D-glucosylceramide (MNXM732111; sabiorkM:5507), C31H56NO13*, charge 0, SMILES [*]C(=O)NC(COC1OC(CO)C(OC2OC(CO)C(O)C(O)C2O)C(O)C1O)C(O)C=CCCCCCCCCCCCCC
EC numbers: 2.4.1.344 (type 2 galactoside alpha-(1,2)-fucosyltransferase)

The same reaction in each source database:
- SABIO-RK 14814: GDP-L-fucose + beta-D-Galactosyl-1,4-beta-D-glucosylceramide = GDP + alpha-L-Fucosyl-(1->2)-lactosylceramide
